Reaction: pyruvate (MNXM23) [side 1] + Na(+) (MNXM27) [side 2] = pyruvate (MNXM23) [side 2] + Na(+) (MNXM27) [side 1]
Mass and charge balanced. Transport between compartments.
Compounds:
- pyruvate (MNXM23; chebi:15361), C3H3O3, charge -1, SMILES CC(=O)C(=O)[O-]
- Na(+) (MNXM27; chebi:29101), Na, charge 1, SMILES [Na+]

The same reaction in each source database:
- SABIO-RK: Na+ [inside] + Pyruvate [outside] <=> Na+ [outside] + Pyruvate [inside]

Names: 15220

Source identifiers: SABIO-RK 15220#2
MetaNetX MNXR172989
